IL19-mediated signaling pathway
Organism: Homo sapiens
Type: Gene Ontology causal activity model
Gene products: IL19, IL20RA, IL20RB, JAK1, STAT3

Activities in causal order:
1. cytokine activity, enabled by IL19 [PMID 35479078]
   input: IL20RB [PMID 14580208]
   occurs in: extracellular region [PMID 35479078]
   part of: interleukin-19-mediated signaling pathway [PMID 12351624]
   directly positively regulates (+) step 2 (IL20RB cytokine receptor activity) [PMID 14580208]

2. cytokine receptor activity, enabled by IL20RB [PMID 12351624]
   occurs in: plasma membrane [PMID 12351624]
   part of: interleukin-19-mediated signaling pathway [PMID 12351624]
   directly positively regulates (+) step 3 (IL20RA coreceptor activity) [PMID 12351624]

3. coreceptor activity, enabled by IL20RA [PMID 14580208]
   occurs in: plasma membrane [PMID 14580208]
   part of: interleukin-19-mediated signaling pathway [PMID 12351624]
   directly positively regulates (+) step 4 (JAK1 protein tyrosine kinase activity) [PMID 34283251]

4. protein tyrosine kinase activity, enabled by JAK1 [PMID 10825200]
   occurs in: extrinsic component of cytoplasmic side of plasma membrane [PMID 10825200]
   part of: interleukin-19-mediated signaling pathway [PMID 31888963]
   directly positively regulates (+) step 5 (STAT3 DNA-binding transcription factor activity) [PMID 34283251]

5. DNA-binding transcription factor activity, enabled by STAT3 [PMID 17344214]
   occurs in: nucleus [PMID 28745314]
   part of: interleukin-19-mediated signaling pathway [PMID 31888963]